MNXR119478: reaction in the MetaNetX namespace

Reaction: Fe(2+) (MNXM1370983) [side 1] = Fe(3+) (MNXM1370984) [side 1] + e(-) (MNXM861) [side 2]
Not balanced or not checked. Transport between compartments.
Compounds:
- Fe(2+) (MNXM1370983; chebi:29033), Fe, charge 2, SMILES [Fe+2]
- Fe(3+) (MNXM1370984; chebi:29034), Fe, charge 3, SMILES [Fe+3]
- e(-) (MNXM861; chebi:10545)

The same reaction in each source database:
- MetaCyc RXN-15596: Fe3+ [outside] + E- [inside] => Fe2+ [outside]
